diacetylcurcumin
Rattus norvegicus, Comparative Toxicogenomics Database, MeSH C493686

Interactions in context:
- [diacetylcurcumin co-treated with Manganese] inhibits the reaction [Kainic Acid results in increased expression of BDNF mRNA] (PMID 17827730)
- [diacetylcurcumin co-treated with Manganese] inhibits the reaction [Kainic Acid results in increased expression of FOS protein] (PMID 17827730)
- [diacetylcurcumin co-treated with Manganese] inhibits the reaction [Kainic Acid results in increased expression of JUN mRNA] (PMID 17827730)
- [diacetylcurcumin co-treated with Manganese] inhibits the reaction [Kainic Acid results in increased expression of NOS2 mRNA] (PMID 17827730)
- [diacetylcurcumin co-treated with Manganese] inhibits the reaction [Kainic Acid results in increased expression of PTGS2 mRNA] (PMID 17827730)
